A KEGG ortholog group

## Pathways
  ABC transporters (map02010)

## Functional classification
  KEGG Orthology (KO) > Brite Hierarchies > Protein families: signaling and cellular processes > Transporters
  Transporters > ABC transporters, prokaryotic type > Metallic cation, iron-siderophore and vitamin B12 transporters > Manganese/zinc/iron transporter

This ortholog is manganese/zinc/iron transport system permease protein.
KEGG ortholog K11709
Symbol: troD, mntD, znuB

## Genes in model organisms
  Bacillus subtilis subsp. subtilis 168: mntD

## Cross-references
  COG: COG1108
  TC: 3.A.1.15.8 3.A.1.15.12

## References
  Hazlett KR et al. The Treponema pallidum tro operon encodes a multiple metal transporter, a zinc-dependent transcriptional repressor, and a semi-autonomously expressed phosphoglycerate mutase. J Biol Chem 278:20687-94 (2003) doi:10.1074/jbc.M300781200
  Desrosiers DC et al. The general transition metal (Tro) and Zn2+ (Znu) transporters in Treponema pallidum: analysis of metal specificities and expression profiles. Mol Microbiol 65:137-52 (2007) doi:10.1111/j.1365-2958.2007.05771.x
  Que Q and Helmann JD. Manganese homeostasis in Bacillus subtilis is regulated by MntR, a bifunctional regulator related to the diphtheria toxin repressor family of proteins. Mol Microbiol 35:1454-68 (2000) doi:10.1046/j.1365-2958.2000.01811.x
